# GL3 regulon

Organism: Arabidopsis thaliana
Source: AGRIS AtRegNet

Targets (7):
- GL3 (AT5G41315), basic helix-loop-helix (bHLH) DNA-binding superfamily protein: direct
- BRK1 (AT2G22640), BRICK1: direct, Morohashi et al. 2009, PMID 19247443
- KAK (AT4G38600), HECT ubiquitin protein ligase family protein KAK: direct, Morohashi et al. 2009, PMID 19247443
- CDC2 (AT3G48750), cell division control 2: direct, Morohashi et al. 2009, PMID 19247443
- DIS1 (AT1G13180), Actin-like ATPase superfamily protein: direct, Morohashi et al. 2009, PMID 19247443
- CYCA2;3 (AT1G15570), CYCLIN A2;3: direct, Morohashi et al. 2009, PMID 19247443
- AT1G77670, Pyridoxal phosphate (PLP)-dependent transferases superfamily protein: direct, Morohashi et al. 2009, PMID 19247443

Regulator gene: AT5G41315, basic helix-loop-helix (bHLH) DNA-binding superfamily protein
